sucrose octasulfate
Homo sapiens, Comparative Toxicogenomics Database, MeSH C053081

Sucrose octasulfate binds to protein:
- FGFR2 (PMID 15047176)
